Organism: Clostridium perfringens (strain 13 / Type A)

Sub-pathway: CO(2) and NH(3) from carbamoyl phosphate
Step 1 of 1: Carbamate kinase, gene arcC (CPE0171), UniProt Q46171, EC 2.7.2.2
  hydrogencarbonate + NH4(+) + ATP = carbamoyl phosphate + ADP + H2O + H(+) [RHEA:10152]
  Location: Cytoplasm

Pathway: carbamoyl phosphate degradation (metabolic intermediate metabolism) in Clostridium perfringens (strain 13 / Type A).
